Haecon_GEMv05: Beta oxidation of unsaturated fatty acids (n-9) (peroxisomal)
Organism: Haemonchus contortus
29 reactions and 4 genes.

reaction | equation | compartment | EC | gene rule | PMID
MAR03326 | FAD + hexacosenoyl-CoA => FADH2 + trans,cis-2,17-hexacosadienoyl-CoA | peroxisome | 1.3.3.6 | V3C99_004769 | -
MAR03327 | H2O + trans,cis-2,17-hexacosadienoyl-CoA => 3(S)-hydroxy-hexacosenoyl-CoA | peroxisome | 4.2.1.17 | V3C99_005832 and V3C99_013502 | -
MAR03329 | 3-oxo-hexacosenoyl-CoA + CoA => (15Z)-tetracosenoyl-CoA + acetyl-CoA | peroxisome | 2.3.1.16 | V3C99_015297 | -
MAR03330 | (15Z)-tetracosenoyl-CoA + FAD => FADH2 + trans,cis-2,15-tetracosadienoyl-CoA | peroxisome | 1.3.3.6 | V3C99_004769 | -
MAR03331 | H2O + trans,cis-2,15-tetracosadienoyl-CoA => 3(S)-hydroxy-cis-15-tetracosaenoyl-CoA | peroxisome | 4.2.1.17 | V3C99_005832 and V3C99_013502 | -
MAR03333 | 3-oxo-cis-15-tetracosaenoyl-CoA + CoA => (13Z)-docosenoyl-CoA + acetyl-CoA | peroxisome | 2.3.1.16 | V3C99_015297 | -
MAR03334 | (13Z)-docosenoyl-CoA + FAD => FADH2 + trans,cis-2,13-docosadienoyl-CoA | peroxisome | 1.3.3.6 | V3C99_004769 | -
MAR03335 | H2O + trans,cis-2,13-docosadienoyl-CoA => 3(S)-hydroxy-13-cis-docosenoyl-CoA | peroxisome | 4.2.1.17 | V3C99_005832 and V3C99_013502 | -
MAR03337 | 3-oxo-13cis-docosenoyl-CoA + CoA => (11Z)-eicosenoyl-CoA + acetyl-CoA | peroxisome | 2.3.1.16 | V3C99_015297 | -
MAR03338 | (11Z)-eicosenoyl-CoA + FAD => FADH2 + trans,cis-2,11-eicosadienoyl-CoA | peroxisome | 1.3.3.6 | V3C99_004769 | -
MAR03339 | H2O + trans,cis-2,11-eicosadienoyl-CoA => 3(S)-hydroxy-11-cis-eicosenoyl-CoA | peroxisome | 4.2.1.17 | V3C99_005832 and V3C99_013502 | -
MAR03341 | 3-oxo-11-cis-eicosenoyl-CoA + CoA => acetyl-CoA + oleoyl-CoA | peroxisome | 2.3.1.16 | V3C99_015297 | -
MAR03342 | FAD + oleoyl-CoA => FADH2 + trans,cis-octadeca-2,9-dienoyl-CoA | peroxisome | 1.3.3.6 | V3C99_004769 | -
MAR03343 | H2O + trans,cis-octadeca-2,9-dienoyl-CoA => (S)-3-hydroxyoleyleoyl-CoA | peroxisome | 4.2.1.17 | V3C99_005832 and V3C99_013502 | -
MAR03345 | 3-oxooleoyl-CoA + CoA => 7-hexadecenoyl-CoA + acetyl-CoA | peroxisome | 2.3.1.16 | V3C99_015297 | -
MAR03346 | 7-hexadecenoyl-CoA + FAD => FADH2 + trans,cis-hexadeca-2,7-dienoyl-CoA | peroxisome | 1.3.3.6 | V3C99_004769 | 1047780, 8973539, 11135616
MAR03347 | H2O + trans,cis-hexadeca-2,7-dienoyl-CoA => (S)-3-hydroxy-7-hexadecenoyl-CoA | peroxisome | 4.2.1.17 | V3C99_005832 and V3C99_013502 | 9920399, 10407780, 9568246, 7923814
MAR03349 | 3-oxo-7-hexadecenoyl-CoA + CoA => 5-tetradecenoyl-CoA + acetyl-CoA | peroxisome | 2.3.1.16 | V3C99_015297 | 7923814, 9920399, 9568246
MAR03350 | 5-tetradecenoyl-CoA + FAD => FADH2 + trans,cis-myristo-2,5-dienoyl-CoA | peroxisome | 1.3.3.6 | V3C99_004769 | 1047780, 8973539, 11135616
MAR03351 | H2O + trans,cis-myristo-2,5-dienoyl-CoA => cis-(3S)-hydroxytetradec-5-enoyl-CoA | peroxisome | 4.2.1.17 | V3C99_005832 and V3C99_013502 | 9568246, 7923814, 9920399, 10407780
MAR03353 | 3-oxomyrist-5-enoyl-CoA + CoA => (3Z)-dodecenoyl-CoA + acetyl-CoA | peroxisome | 2.3.1.16 | V3C99_015297 | 9920399, 9568246, 7923814
3-cis-Dodecenoyl-CoA delta3-cis-delta2-trans-isomerase | (2E)-dodecenoyl-CoA <=> (3Z)-dodecenoyl-CoA | peroxisome | 5.3.3.8 | V3C99_005832 and V3C99_013502 | 8486162
MAR03368 | 3-oxopalmitoleoyl-CoA + CoA => (7Z)-tetradecenoyl-CoA + acetyl-CoA | peroxisome | 2.3.1.16 | V3C99_015297 | 7923814, 9920399, 9568246
MAR03289 | (7Z)-tetradecenoyl-CoA + FAD <=> FADH2 + trans,cis-myristo-2,7-dienoyl-CoA | peroxisome | 1.3.99.3, 1.3.3.6 | V3C99_004769 | 1047780, 11135616, 8973539
MAR03370 | H2O + trans,cis-myristo-2,7-dienoyl-CoA => cis-(3S)-hydroxytetradec-7-enoyl-CoA | peroxisome | 4.2.1.17 | V3C99_005832 and V3C99_013502 | 9568246, 7923814, 9920399, 10407780
MAR03373 | 3-oxomyrist-7-enoyl-CoA + CoA => (5Z)-dodecenoyl-CoA + acetyl-CoA | peroxisome | 2.3.1.16 | V3C99_015297 | 9920399, 9568246, 7923814
MAR03375 | (2E)-dodecenoyl-CoA <=> (5Z)-dodecenoyl-CoA | peroxisome | 5.3.3.8 | V3C99_005832 and V3C99_013502 | -
MAR03276 | FAD + palmitoleoyl-CoA <=> FADH2 + trans,cis-hexadeca-2,9-dienoyl-CoA | peroxisome | 1.3.99.3, 1.3.3.6 | V3C99_004769 | 1047780, 11135616, 8973539
MAR03365 | H2O + trans,cis-hexadeca-2,9-dienoyl-CoA => (S)-3-hydroxypalmitoleoyl-CoA | peroxisome | 4.2.1.17 | V3C99_005832 and V3C99_013502 | 9920399, 10407780, 9568246, 7923814